Reactions of a pathway with the enzymes measured for them
1. NAD+ + H2O + Citral <-> NADH + H+ + 3,7-Dimethylocta-2,6-dienoic acid
   aldehyde dehydrogenase (NAD+) (EC 1.2.1.3): Homo sapiens ALDH1A1 (P00352), ALDH2 (P05091), ALDH9A1 (P49189)
2. 3-Hydroxy-3-(4-methylpent-3-en-1-yl)glutaryl-CoA <-> H2O + 3-(4-Methylpent-3-en-1-yl)-pent-2-enedioyl-CoA
3. NADP+ + Geraniol <-> H+ + NADPH + Geranial
   cinnamyl-alcohol dehydrogenase (EC 1.1.1.195): Ocimum basilicum CAD1 (Q2KNL5)
   geraniol dehydrogenase (EC 1.1.1.183): Ocimum basilicum GEDH1 (Q2KNL6)
   8-hydroxygeraniol dehydrogenase (EC 1.1.1.324): Rauvolfia serpentina
4. NAD+ + Geraniol <-> NADH + H+ + Geranial
   alcohol dehydrogenase (EC 1.1.1.1): Arabidopsis thaliana ADH2 (Q96533)
5. NADP+ + Nerol <-> H+ + NADPH + cis-Citral
   geraniol dehydrogenase (EC 1.1.1.183): Ocimum basilicum GEDH1 (Q2KNL6)
   8-hydroxygeraniol dehydrogenase (EC 1.1.1.324): Rauvolfia serpentina
   With NAD(+) or NADP(+) as acceptor (EC 1.1.1): Arabidopsis thaliana At2g29150 (Q9ZW03), SAG13 (Q9ZW18); Cochlearia officinalis TR (A7DY56)
6. NAD+ + H2O + Geranial <-> NADH + H+ + (2E)-3,7-Dimethylocta-2,6-dienoic acid
   aldehyde dehydrogenase (NAD+) (EC 1.2.1.3): Homo sapiens ALDH2 (P05091)

Pathway: Geraniol degradation (SABIO-RK).
Class: Metabolism of Terpenoids and Polyketides